Automatic matches of the figure's words to Homo sapiens gene names (unchecked): FPR1, IL1B, MAVS, NLRP3, IFNG, TLR9
Automatic matches of the figure's words to Mus musculus gene names (unchecked): Fpr1, Mavs, Nlrp3, Ifng, Tlr9

Caption: Mitochondrial mediated immune functions and cell signaling. Mitochondria can release molecules such as N-formyl peptides, mtDNA, ROS, and cardiolipin that initiate an immune response and related signaling pathways. N-formyl peptides are released and act as chemoattractants for neutrophils, binding to the FPR-1 receptor and promoting their activation and release of pro-inflammatory cytokines including TNFα, IL-1β, and IFNγ. MtDNA fragments (e.g. when the mtDNA is damaged by ROS) released from the organelle can also bind TLR9 receptors on neutrophils and likewise initiate the NF-κB pathway and release of TNFα and additional cytokines. Mitochondrial anti-viral signaling (MAVS) located on the outer membrane can be activated by viral RNA and/or. ROS, also triggering activation of the NF-κB pathway and the release of interferon regulating factors (IRFs). Additionally, MAVS can promote the oligomerization and activation of the NLRP3 inflammasome which triggers Caspase-1 cell death pathways and the activation of the pro-inflammatory forms of IL-1β and IL-18. In addition to being activated by MAVS, NLRP3 can also be activated by ROS, mtDNA, and cardiolipin.
Paper: An evolutionary, or “Mitocentric” perspective on cellular function and disease. Jamelle A. Brown, et al. Redox Biol. 2020 Sep;36:101568. PMC7281786, F5
Pathway figure: Mitochondrial mediated immune functions and cell signaling
